Equation: (R)-2-hydroxyglutarate + NAD(+) = 2-oxoglutarate + NADH + H(+)
Participants:
- (R)-2-hydroxyglutarate [(R)-2-hydroxyglutarate(2−)]: CHEBI:15801; formula C5H6O5, charge -2; SMILES O=C([O-])CC[C@@H](O)C(=O)[O-]
- NAD(+) [NAD(1−)]: CHEBI:57540; formula C21H26N7O14P2, charge -1; SMILES NC(=O)c1ccc[n+]([C@@H]2O[C@H](COP(=O)([O-])OP(=O)([O-])OC[C@H]3O[C@@H](n4cnc5c(N)ncnc54)[C@H](O)[C@@H]3O)[C@@H](O)[C@H]2O)c1
- 2-oxoglutarate [2-oxoglutarate(2−)]: CHEBI:16810; formula C5H4O5, charge -2; SMILES O=C([O-])CCC(=O)C(=O)[O-]
- NADH [NADH(2−)]: CHEBI:57945; formula C21H27N7O14P2, charge -2; SMILES NC(=O)C1=CN([C@@H]2O[C@H](COP(=O)([O-])OP(=O)([O-])OC[C@H]3O[C@@H](n4cnc5c(N)ncnc54)[C@H](O)[C@@H]3O)[C@@H](O)[C@H]2O)C=CC1
- H(+) [hydron]: CHEBI:15378; formula H, charge 1; SMILES [H+]
Reaction SMILES (left to right): O=C([O-])CC[C@@H](O)C(=O)[O-].NC(=O)C1=CC=C[N+]([C@@H]2O[C@H](COP(=O)([O-])OP(=O)([O-])OC[C@H]3O[C@@H](N4C=NC5=C4N=CN=C5N)[C@H](O)[C@@H]3O)[C@@H](O)[C@H]2O)=C1>>O=C([O-])CCC(=O)C(=O)[O-].NC(=O)C1=CN([C@@H]2O[C@H](COP(=O)([O-])OP(=O)([O-])OC[C@H]3O[C@@H](N4C=NC5=C4N=CN=C5N)[C@H](O)[C@@H]3O)[C@@H](O)[C@H]2O)C=CC1.[H+]
Status: approved, chemically balanced.
Specific form of: 2-hydroxyglutarate + NAD(+) = 2-oxoglutarate + NADH + H(+) (RHEA:13449); (R)-2-hydroxyglutarate + A = 2-oxoglutarate + AH2 (RHEA:38295)

Enzymes curated in Swiss-Prot (22 proteins, 21 organisms):
- Acidaminococcus fermentans (strain ATCC 25085 / DSM 20731 / CCUG 9996 / CIP 106432 / VR4): hgdH (D2RJU7; experimental; PMID:23000002)
- Escherichia coli (strain K12): serA (P0A9T0; experimental; PMID:8550422)
- Homo sapiens (Human): PHGDH (O43175; experimental; PMID:25406093, PMID:28263965)
- Saccharomyces cerevisiae (strain ATCC 204508 / S288c) (Baker's yeast): SER3 (P40054; experimental; PMID:26774271); SER33 (P40510; experimental; PMID:26774271)
- Bacillus subtilis (strain 168): serA (P35136; by similarity)
- Bos taurus (Bovine): PHGDH (Q5EAD2; by similarity)
- Dictyostelium discoideum (Social amoeba): serA (Q54UH8; by similarity)
- Escherichia coli O157:H7: serA (P0A9T2; by similarity)
- Escherichia coli O6:H1 (strain CFT073 / ATCC 700928 / UPEC): serA (P0A9T1; by similarity)
- Haemophilus influenzae (strain ATCC 51907 / DSM 11121 / KW20 / Rd): serA (P43885; by similarity)
- Macaca fascicularis (Crab-eating macaque) (Cynomolgus monkey): PHGDH (Q60HD7; by similarity)
- Mycobacterium bovis (strain ATCC BAA-935 / AF2122/97): serA (P0A545; by similarity)
- Mycobacterium leprae (strain TN): serA (O33116; by similarity)
- Mycobacterium tuberculosis (strain ATCC 25618 / H37Rv): serA (P9WNX3; by similarity)
- Mycobacterium tuberculosis (strain CDC 1551 / Oshkosh): serA (P9WNX2; by similarity)
- Pan troglodytes (Chimpanzee): PHGDH (A5A6P1; by similarity)
- Pongo abelii (Sumatran orangutan) (Pongo pygmaeus abelii): PHGDH (Q5R7M2; by similarity)
- Schizosaccharomyces pombe (strain 972 / ATCC 24843) (Fission yeast): SPCC364.07 (P87228; by similarity)
- Shigella flexneri: serA (P0A9T3; by similarity)
- Sus scrofa (Pig): PHGDH (A5GFY8; by similarity)
- Synechocystis sp. (strain ATCC 27184 / PCC 6803 / Kazusa): serA (P73821; by similarity)

Literature: PMID:23334546, PMID:4338318, PMID:4396793, PMID:8550422, PMID:26774271, PMID:25406093

Enzyme classification: EC 1.1.1.399, 2-oxoglutarate reductase
Gene Ontology function: GO:0120568 (R)-2-hydroxyglutarate (NAD+) dehydrogenase activity
Cross-references: EcoCyc KETOGLUTREDUCT-RXN; MetaCyc KETOGLUTREDUCT-RXN; KEGG R11337
Rhea entry RHEA:49612.
